Organism: Homo sapiens
Source: scConnect, family

Members (7):
1. CYP11A1, CYP11B1, CYP11B2, CYP17A1, CYP19A1, CYP20A1, CYP21A2

Category: CYP11, CYP17, CYP19, CYP20 and CYP21 families